NOSIP mediated eNOS trafficking

Organism: Homo sapiens
Source: Reactome R-HSA-203754; GO: nitric oxide metabolic process (GO:0046209)

eNOS-interacting protein (NOSIP) is a 34-kDa nucleocytoplasmic shuttling protein that binds to the COOH-terminal region (amino acids 366-486) of the eNOS oxygenase domain. This protein association promotes translocation of eNOS from the plasma membrane caveolae to the cytoskeleton and inhibits eNOS activity. Studies have found that NOSIP accumulates in the cytoplasm specifically during the G2 phase of the cell cycle.
References, PMID: 16722822, 16135813, 12842859, 16234328, 11149895

Parent pathway: Metabolism of nitric oxide: NOS3 activation and regulation

Steps in order:

1. eNOS binds NOSIP
NOSIP [cytosol] + palmitoylated, myristoylated eNOS dimer [plasma membrane] => eNOS:NOSIP [plasma membrane]
Catalyst: NOSIP [cytosol], molecular sequestering activity
NOSIP (eNOS interacting protein) binds to the carboxyl-terminal region of the eNOS oxygenase domain. Note that the eNOS binding sites for caveolin and NOSIP overlap.
Where:
  palmitoylated, myristoylated eNOS dimer = complex of 2 ferroheme, 2 FAD(3-), 2 FMN, Zn2+, 2 2xPalmC-MyrG-NOS3
  ferroheme = ferroheme b(2-)
  2xPalmC-MyrG-NOS3: with S-palmitoyl-L-cysteine at 15, S-palmitoyl-L-cysteine at 26, N-myristoylglycine at 2
  eNOS:NOSIP = complex of NOSIP, palmitoylated, myristoylated eNOS dimer
References, PMID: 11149895
Followed by: step 2

2. eNOS:NOSIP translocation from caveolae to intracellular compartments
eNOS:NOSIP [plasma membrane] => eNOS:NOSIP [Golgi membrane]
Catalyst: eNOS:NOSIP [plasma membrane], molecular sequestering activity (active unit: NOSIP)
NOSIP promotes translocation of eNOS from the plasma membrane to intracellular sites, thereby uncoupling eNOS from plasma membrane caveolae and inhibiting NO synthesis. eNOS appears to be shifted to intracellular sites that colocalize with Golgi and/or cytoskeletal marker proteins.
References, PMID: 12446846, 11149895

Participating genes (2): NOS3, NOSIP